Pathway figure: Schematic presentation of molecular changes associated with N-Myc amplification in neuroblastoma
Paper: Targeting Angiogenesis for Controlling Neuroblastoma. Subhasree Roy Choudhury, et al. J Oncol. 2012;2012:782020. PMC3163143, F2
Automatic matches of the figure's words to Homo sapiens gene names (unchecked): MAX, MXI1, MDM2, MYCL
Automatic matches of the figure's words to Mus musculus gene names (unchecked): Max, Mxi1, Mdm2, Mycl

Caption: Schematic presentation of molecular changes associated with N-Myc amplification in neuroblastoma. Amplified N-Myc after heterodimerization with Max augments synthesis of several genes and through PI3K/Akt-mediated pathway regulates VEGF signaling resulting in neuroblastoma tumorigenesis.
